HDDC3: innate immunity interactions
Curated in InnateDB. Organism: Homo sapiens.

- APP physically associates with HDDC3 (physical association). protein array, PMID 21832049